Organism: Homo sapiens

Regulation collected from pathway and interaction resources:
1. EGFR (Epidermal growth factor receptor) inhibits [this gene product] [BioGRID, HINT, IntAct, Lit-BM-17, PhosphoSite, REACH, SIGNOR, Sparser, iPTMnet; PMID 20133936, 20029029, 24658140, 25402006, 31980649, 21151618, 22896792, 23084749, 30854521, 32683534]
2. EP300 (Histone acetyltransferase p300) inhibits [this gene product] [HINT, HPRD, SPIKE; PMID 12718889, 22778253, 15102857, 19344692]
3. GRK5 (G protein-coupled receptor kinase 5) acts on [this gene product] [PhosphoSite, REACH, Sparser; PMID 30443180, 31363957, 32655357]
4. MAPK3 (Mitogen-activated protein kinase 3) activates [this gene product] [HINT, PhosphoSite, SIGNOR, Sparser, iPTMnet; PMID 24089523, 29259132, 30875794]
5. GSK3B (Glycogen synthase kinase-3 beta) activates [this gene product] [NetworKIN, RLIMS-P, SIGNOR, Sparser, iPTMnet; PMID 17570479, 20520769]
6. MAPK1 (Mitogen-activated protein kinase 1) acts on [this gene product] [HINT, PhosphoSite, iPTMnet; PMID 24089523, 29259132]
7. AURKA (Aurora kinase A) activates [this gene product] [SPIKE; PMID 17604723]
8. SPOP (Speckle-type POZ protein) inhibits [this gene product] [SIGNOR; PMID 28599312]
9. TARDBP (TAR DNA-binding protein 43) inhibits [this gene product] [BioGRID, Wang; PMID 19910924]
10. Signalling regulators without a cited paper, each acts on [this gene product]: CSNK2A1 [PhosphoSite, iPTMnet]
11. Signalling regulators without a cited paper, each activates [this gene product]: RANBP2, TGFB1 [Wang]
12. hsa-miR-22-3p targets the mRNA of [this gene product] [miRTarBase; PMID 22375943, 28195408, 32985730]
13. hsa-miR-34a targets the mRNA of [this gene product] [miRTarBase; PMID 38059122]
14. hsa-miR-548m targets the mRNA of [this gene product] [miRTarBase; PMID 24216476]
15. 24756910 inhibits [this gene product] [SIGNOR; PMID 20143778]
16. 6918848 inhibits [this gene product] [SIGNOR; PMID 31908417]
17. Small molecules without a cited paper, each acts on [this gene product]: 30323, 5311, 5352062, 6918638, 6918837 [CancerDrugsDB]
18. Phosphorylation at Ser22 by GSK3B [KEA, RLIMS-P, SIGNOR, Sparser; PMID 17570479, 20520769]; GRK5 [PhosphoSite, REACH, Sparser; PMID 31363957]
19. Phosphorylation at Ser458 by CSNK2A1 [PhosphoSite]
20. Phosphorylation at Tyr570 by EGFR [PhosphoSite, REACH, SIGNOR, Sparser; PMID 20029029, 21151618, 22896792, 23084749, 30854521, 32683534]
21. Phosphorylation at Thr1031 by MAPK3 [PhosphoSite, SIGNOR, Sparser; PMID 24089523, 30875794]; MAPK1 [PhosphoSite]
22. Phosphorylation at Ser1035 by MAPK3 [PhosphoSite, SIGNOR, Sparser; PMID 24089523, 30875794]
23. Binding partners, no direction known: BCOR [HPRD, SPIKE; PMID 10898795, 16713569]; BRMS1 [HPRD, SPIKE; PMID 16919237, 17145710]; FYN [DOMINO, SPIKE; PMID 17474147]; HDAC11 [HPRD, SPIKE, Wang; PMID 11948178, 16189514]; LCOR [BioGRID, HINT; PMID 19744931, 12535528]; PLAA [HINT, HPRD, SPIKE; PMID 23752268, 26496610, 33961781, 11689694, 16189514]; RELB [CancerCellMap, HPRD, NetPath, SPIKE, Wang; PMID 14743216, 17145710]; RUNX2 [BioGRID, HPRD; PMID 12391164, 23618908]; SIRT2 [HPRD, SPIKE; PMID 12620231, 16189514]; TPPP [BioGRID, HINT; PMID 20308065, 31505170]; TUBA1A [BioGRID, HINT, SPIKE; PMID 12486003, 12024216, 12606581, 19344692, 19893491]; TUBA1B [BioGRID, HINT, HPRD; PMID 23798680, 26382850, 12606581]; UBB [HINT, HPRD; PMID 12354939, 22069321, 35271311]; UBC [BioGRID, HINT, HPRD, Lit-BM-17, SPIKE; PMID 24023063, 12354939, 15171253, 20129057, 21690293, 24035499, 25342804, 28190767, 34642328, 35476995, 36114200, 17512543, 25429107]; VCP [BioGRID, HPRD; PMID 18261755, 27623077, 11689694]; ZBTB16 [HPRD, SPIKE; PMID 15467736, 16189514]

Intercellular roles and location: intracellular, receptor
NetPath pathways: Tumor necrosis factor (TNF) alpha

Target: HDAC6
Identifier: Q9UBN7
Protein name: Protein deacetylase HDAC6